# Pkn1 (protein kinase N1)

Organism: Mus musculus
Source: PhosphoSitePlus kinase-substrate dataset
Notation: residue and position, then seven residues on each side, with modifiable residues in lower case

Substrates (4):
- Cryab (crystallin, alpha B): S45 FSTATSLsPFYLRPP in Crystallin (in vivo); S59 PSFLRAPsWIDtGLS (in vivo)
- Marcks (myristoylated alanine rich protein kinase C substrate): S163 sFkLsGFsFKKsKKE in MARCKS (in vitro, human kinase); S152 kkKKKRFsFKKsFkL in MARCKS (in vitro, human kinase); S156 KRFsFKKsFkLsGFs in MARCKS (in vitro, human kinase)
- Rph3a (rabphilin 3A): S271 AGLRRANsVQAARPA (in vitro); S234 GPPTRRAsEARMSTA (in vitro)
- Traf1 (TNF receptor-associated factor 1): S139 MALERNLsELQLQAA (in vitro, human kinase); S139 MALERNLsELQLQAA (in vivo)
